Reaction: Naringenin chalcone + CHIL1 <-> Enzyme-ligand complex (SABIO-RK)

Humulus lupulus: enzyme, CHIL1 (A0A2U7XUH7). Source: Noncatalytic chalcone isomerase-fold proteins in Humulus lupulus are auxiliary components in prenylated flavonoid biosynthesis (PMID 29760092).
  - CHIL1 + Naringenin chalcone => Enzyme-ligand complex; tissue glandular trichome
  - Naringenin chalcone + CHIL1 => Enzyme-ligand complex; tissue glandular trichome